ARHGEF6: innate immunity interactions
Curated in InnateDB. Organism: Homo sapiens.

- Phosphorylation of ARHGEF6 by PAK2 (phosphorylation; ARHGEF6 as enzyme target, PAK2 as enzyme). protein kinase assay, PMID 17392278